O-antigen biosynthesis locus of Escherichia coli (PUL0182)

Experimentally studied polysaccharide utilization locus (dbCAN-PUL).
Substrate: O-antigen
Direction: biosynthesis
Organism: Escherichia coli
Genome: AB811608, 434-13616
Loci: galF-orf1-wegS-wzx-orf4-wzy-orf6-gnd
Evidence: NMR, sugar utilization assay
PMID: 27058293
CAZyme families: GT2
Paper: Structures and genetics of biosynthesis of glycerol 1-phosphate-containing O-polysaccharides of Escherichia coli O28ab, O37, and O100. 27058293, Carbohydr Res. 2016 May 13;426:26-32. doi: 10.1016/j.carres.2016.03.011. Epub 2016 Mar 29.

O-polysaccharides of E. coli O28ab, O37, and O100 were found to contain glycerol 1-phosphate and the following structures of their oligosaccharide repeats were established by sugar analysis, Smith degradation (for O28ab), 1D and 2D (1)H, (13)C, and (13)P NMR spectroscopy: [Formula: see text]. Functions of putative glycosyltransferases genes in the O-antigen gene clusters of the strains studied were tentatively assigned based on similarities to genes of other E. coli O-serogroups available from GenBank and taking into account the O-polysaccharide structures established.

Genes in order:

wcaM, 435-1826 (+)
galF, 1961-2869 (+)
galF, 3046-3873 (+)
galF, 3896-4288 (+)
wzx, 4307-5566 (+): CAZyme, GT2 + GT2_Glycos_transf_2
wzx, 5548-6471 (+)
wzy, 6468-7688 (+)
wzy, 7681-8859 (+)
gnd, 9008-10414 (+)
ugd, 10647-11813 (+)
wzz, 11959-12957 (+)
hisI, 13017-13616 (-)